ZNF444 (zinc finger protein 444)
Homo sapiens, CollecTRI2

Regulator class: DNA-binding transcription factor
Content: signed links from curated resources and from text mining of abstracts (ExTRI2); counts in brackets are statements of an increase or a decrease

Activated targets (1):
- SCARF1 (scavenger receptor class F member 1): ExTRI2, TRRUST (2 up, 0 down); PMID 11978792
